# Acetyl-coenzyme A carboxylase carboxyl transferase subunit beta (accD, PA3112); also called ACCase subunit beta, Acetyl-CoA carboxylase carboxyltransferase subunit beta

Organism: Pseudomonas aeruginosa PAO1
Location: Cytoplasm
General function: Involved in acetyl-CoA carboxylase activity
Specific function: Controls translation of mRNA for both itself and the alpha-subunit (accA) by binding to a probable hairpin in the 5' of the mRNA. Binding to mRNA inhibits translation; this is partially relieved by acetyl-CoA. Increasing amounts of mRNA also inhibit enzyme activity

## Reactions
Acetyl-CoA + Carboxybiotin-carboxyl-carrier protein <=> Malonyl-CoA + Holo-[carboxylase]
a biotinylated [BCCP dimer] + Adenosine triphosphate + Hydrogen carbonate => carboxylated-biotinylated [BCCP dimer] + Hydrogen ion + ADP + Phosphate

## Metabolites
Acetyl-CoA; Adenosine triphosphate; ADP; Carbonic acid; Hydrogen carbonate; Hydrogen ion; Inorganic phosphate; Malonyl-CoA; Phosphate; Water

## Gene Ontology
Component: acetyl-CoA carboxylase complex; macromolecular complex; protein complex
Function: acetyl-CoA carboxylase activity; catalytic activity; CoA carboxylase activity; ligase activity; ligase activity, forming carbon-carbon bonds
Process: carboxylic acid metabolic process; cellular metabolic process; fatty acid biosynthetic process; fatty acid metabolic process; metabolic process; monocarboxylic acid metabolic process; organic acid metabolic process; oxoacid metabolic process